Pathway figure: Mitochondrial Unfolded Protein Response: A Novel Protective Pathway Targeting Cardiomyocytes
Paper: The Mitochondrial Unfolded Protein Response: A Novel Protective Pathway Targeting Cardiomyocytes. Jinfeng Liu, et al. Oxid Med Cell Longev. 2022;2022:6430342. PMC9519344, F3
Automatic matches of the figure's words to Homo sapiens gene names (unchecked): EIF2A, ATF4, ATF6

Caption: Bidirectional regulation of UPRmt in cardiomyocyte mitochondrial injury and mitochondrial biogenesis, a double-edged sword. With mitochondrial aging and stress-induced mitochondrial death, the function of the mitochondrial respiratory chain will be severely affected, which will lead to mitochondrial ATP synthesis dysfunction, excessive accumulation of mitochondrial ROS, and then mitochondrial respiratory complexes dysfunction. It will eventually lead to mitochondrial oxidative phosphorylation dysfunction and mitochondrial tricarboxylic acid cycle dysfunction, which may be an important cause of mitochondrial protein dysfunction and mitochondrial damage. In the state of mild mitochondrial damage, UPRmt is activated, which in turn affects mitochondrial biosynthesis and mitochondrial homeostasis, providing a guarantee for the balance of intracellular homeostasis. In states of mild mitochondrial damage or dysfunction, UPR is beneficial as it reduces reactive oxygen species (ROS) production and increases ATP activity to protect mitochondrial function.
